# HcpR regulon

Organism: Desulfovibrio vulgaris str. Miyazaki F
Source: RegPrecise 3
Regulator type: Transcription factor
Size: 3 genes in 2 operons
Method: comparative genomics reconstruction; positions are relative to the first gene's start codon

Regulated operons:
Operon hcp-frdX
  Site: TTTTGATGTCCGTCACAT at -211 (score 4.7)
  hcp (DvMF_0988): Hydroxylamine reductase (EC 1.7.-.-)
  frdX (DvMF_0989): 4Fe-4S ferredoxin iron-sulfur binding domain protein
Operon DvMF_2445
  Site: ATGTGACCCCGATCACGG at -122 (score 4.4)
  DvMF_2445: HPP family protein

Biological process: Nitrosative stress response
Effector: Nitric oxide
Regulator family: CRP
Regulator locus tag: DvMF_0993
Regulog: HcpR - Desulfovibrionales
